Reaction: 2-oxoglutarate + 2-amino-2-deoxy-mannitol-6-phosphate = L-glutamate + keto-D-fructose 6-phosphate
Mass and charge balanced.
Compounds:
- 2-oxoglutarate (MNXM1368744; chebi:16810), C5H4O5, charge -2, SMILES O=C([O-])CCC(=O)C(=O)[O-]
- 2-amino-2-deoxy-mannitol-6-phosphate (MNXM34820; metacycM:CPD-16885), C6H15NO8P, charge -1, SMILES [NH3+][C@H](CO)[C@@H](O)[C@H](O)[C@H](O)COP(=O)([O-])[O-]
- L-glutamate (MNXM741173; chebi:29985), C5H8NO4, charge -1, SMILES [NH3+][C@@H](CCC(=O)[O-])C(=O)[O-]
- keto-D-fructose 6-phosphate (MNXM89629; chebi:57579), C6H11O9P, charge -2, SMILES O=C(CO)[C@@H](O)[C@H](O)[C@H](O)COP(=O)([O-])[O-]

The same reaction in each source database:
- MetaCyc: keto-D-fructose 6-phosphate + L-glutamate => 2-amino-2-deoxy-mannitol-6-phosphate + 2-oxoglutarate
- ModelSEED: L-Glutamate + CPD-15709 = 2-Oxoglutarate + 2-amino-2-deoxy-mannitol-6-phosphate

Names: D-fructosel-6-phosphate-L-glutamate transaminase
EC numbers: 2.6.1
Source identifiers: MetaCyc RXN-15662, ModelSEED rxn45147
MetaNetX MNXR119530
